Reaction: 5,6,7,8-Tetrahydropteroyltriglutamate (MNXM166521) + NADP(+) (MNXM5) = Dihydropteroyltriglutamate (MNXM167645) + NADPH (MNXM738702)
Not balanced or not checked.

The same reaction in each source database:
- SABIO-RK: H+ + NADPH + Dihydropteroyltriglutamate = NADP+ + 5,6,7,8-Tetrahydropteroyltriglutamate

Names: dihydrofolate reductase
EC numbers: 1.5.1.3 (dihydrofolate reductase)
Source identifiers: SABIO-RK 10592
MetaNetX MNXR129858
